ADE8 (SGD:S000002816)
GO-CAM causal activity model. Organism: Saccharomyces cerevisiae S288C.

Annotated activities:
- ADE8 acts in adenine biosynthetic process [PMID 17247984]
- ADE8 acts in purine nucleotide biosynthetic process [PMID 4581491]
- ADE8 acts in 'de novo' IMP biosynthetic process [PMID 4581491]
- ADE8 has phosphoribosylglycinamide formyltransferase activity [PMID 4581491]
Other statements:
- ADE8 (located in cytoplasm) [PMID 14562095]
- ADE8 (located in nucleus) [PMID 14562095]